Pathway figure: TLR4 and TLR3 sensitization
Paper: The role of inflammation in perinatal brain injury. Henrik Hagberg, et al. Nat Rev Neurol. ;11(4):192-208. PMC4664161, F4
Possible Homo sapiens genes, matched automatically to the figure's text: TLR4, TNF, MYD88, IRF3, IRF7, TLR3, TRAF6, UNK, MAL

Caption: Mechanisms of TLR4 and TLR3 sensitization. TLR4 increases vulnerability of the immature CNS through activation of the MyD88-dependent pathway, leading to NF-κB-dependent production of IL-1β and TNF and activation of JNK. Endosomal TLR3 induces sensitization through TRIF-dependent activation of NF-κB, IRF and apoptosis, and inhibition of potentially cytoprotective CD206+ cells. LPS and hypoxia–ischaemia induce proteolytic activity of tPA, but this can be blocked by CPAI, which reduces NF-κB signalling, microglial activation, and production of proinflammatory cytokines in the brain. JNK inhibition also significantly reduces neuroinflammation, blood–brain barrier leakage and oligodendrocyte progenitor apoptosis after LPS sensitization. Abbreviations: CPAI, plasminogen activator protein-1; IRF, interferon regulatory factor; JNK, c-Jun N-terminal kinase; LPS, lipopolysaccharide; Myd88, myeloid differentiation factor 88; NF-κB, nuclear factor-κB; TLR, Toll-like receptor; TNF, tumour necrosis factor; tPA, tissue plasminogen activator; TRIF, TIR-domain-containing adapter-inducing IFN-β.
